EC 3.4.24.37: saccharolysin (BRENDA)
Reaction: Cleavage of Pro-/-Phe and Ala-/-Ala bonds
Class: Hydrolases > Acting on peptide bonds (peptidases) > Metalloendopeptidases
Synonyms: Proteinase yscD, Proteinase, Saccharomyces cerevisiae, yscD, EC 3.4.22.22, Oligopeptidase YSCD, Prd1, yscD, protease D, PrD

Protein:
- Saccharomyces cerevisiae [Achstetter 1985, dEnfert 2004, Kambacheld 2005]
- Western corn rootworm; Diabrotica virgifera virgifera [Kaiser-Alexnat 2009]
- isolated from the natural microflora of fermented sausages and selected as possible starter culture on the basis of its physiological and biochemical properties and its ability to compete during sausage manufacturing processes; Debaryomyces hansenii, Debaryomyces hansenii CECT 12487 [Bolumar 2008]
- mutants devoid of proteinase yscD; Saccharomyces cerevisiae [Garcia-Alvarez 1987]

Natural substrates and products:
- enzyme is not involved in any vital event in mitochondrial biogenesis; Saccharomyces cerevisiae [Garcia-Alvarez 1987]

Substrates and products:
- no cleavage of peptides with a free N-terminus, azocasein and (3H)methylcasein; Saccharomyces cerevisiae [dEnfert 2004]
- not: methylcasein; Saccharomyces cerevisiae [Achstetter 1985]
- Ac-Ala-Ala-Pro-Met-NHPhNO2 + H2O -> ?; Saccharomyces cerevisiae [dEnfert 2004]
- Ac-Ala-Ala-Pro-Phe-NHPhNO2 + H2O -> ?; Saccharomyces cerevisiae [dEnfert 2004]
- Acetyl-Ala-Ala-Pro-Ala 4-nitroanilide + H2O -> Acetyl-Ala + Ala-Pro-Ala 4-nitroanilide; Saccharomyces cerevisiae [Achstetter 1985]
- Acetyl-Ala-Ala-Pro-Phe 4-nitroanilide + H2O -> Acetyl-Ala + Ala-Pro-Phe 4-nitroanilide; Saccharomyces cerevisiae [Achstetter 1985]
- acetyl-Ala-Ala-Pro-Phe-4-nitroanilide + H2O -> ?; Diabrotica virgifera virgifera [Kaiser-Alexnat 2009]
- Benzoyl-Pro-Phe-Arg 4-nitroanilide + H2O -> Benzoyl-Pro + Phe-Arg 4-nitroanilide; Saccharomyces cerevisiae [Achstetter 1985]
- bradykinin + H2O -> ? (cleaved at the Phe-Ser bond); Saccharomyces cerevisiae [dEnfert 2004]
- Bz-Pro-Phe-Arg-NHPhNO2 + H2O -> ?; Saccharomyces cerevisiae [dEnfert 2004]
- Dnp-Pro-Leu-Gly-Pro-Trp-D-Lys + H2O -> ?; Saccharomyces cerevisiae [dEnfert 2004]
- Mcc-Pro-Leu-Gly-Pro-D-Lys(Dnp) + H2O -> Mcc-Pro-Leu + Gly-Pro-D-Lys(Dnp); Saccharomyces cerevisiae [dEnfert 2004]
- MeOSuc-Ala-Ala-Pro-Met-NHPhNO2 + H2O -> ?; Saccharomyces cerevisiae [dEnfert 2004]
- Methoxysuccinyl-Ala-Ala-Pro-Met 4-nitroanilide + H2O -> Methoxysuccinyl-Ala + Ala-Pro-Met 4-nitroanilide; Saccharomyces cerevisiae [Achstetter 1985]
- N-succinyl-Leu-Tyr-7-amido-4-methylcoumarin + H2O -> N-succinyl-Leu-Tyr + 7-amino-4-methylcoumarin; Debaryomyces hansenii, Debaryomyces hansenii CECT 12487, Debaryomyces hansenii CECT12487 [Bolumar 2008]
- Pz-Pro-Leu-Gly-Pro-D-Arg + H2O -> ?; Saccharomyces cerevisiae [dEnfert 2004]
- Pz-Pro-Leu-Gly-Pro-D-Arg + H2O -> Pz-Pro-Leu + Gly-Pro-D-Arg; Saccharomyces cerevisiae [dEnfert 2004]

Metals and ions:
- metalloprotease, not affeted by Cu2+, Co2+, Mn2+, and Ca2+; Debaryomyces hansenii [Bolumar 2008]

Activators (+):
- iodoacetate (11% activation at 1 mM); Debaryomyces hansenii [Bolumar 2008]

Inhibitors (-):
- no inhibition by EDTA at 5 mM; Debaryomyces hansenii [Bolumar 2008]
- not inhibited by DTT, N-ethylmaleimide, iodoacetic acid or iodoacetamide; Saccharomyces cerevisiae [dEnfert 2004]
- 1,10-phenanthroline (complete inhibition at 0.1 mM); Debaryomyces hansenii [Bolumar 2008]
- 2-mercaptoethanol (19% inhibition at 5 mM); Debaryomyces hansenii [Bolumar 2008]
- 3,4-dichloroisocoumarin (71% inhibition at 1 mM); Debaryomyces hansenii [Bolumar 2008]
- 4-chloromercuribenzoate (complete inhibition at 0.1 mM); Debaryomyces hansenii [Bolumar 2008]
- 4-hydroxymercuribenzoate (100% inhibition with 0.1 mM); Saccharomyces cerevisiae [dEnfert 2004]
- captopril; Saccharomyces cerevisiae [Achstetter 1985]
- Cd2+ (33% inhibition at 0.5 mM); Debaryomyces hansenii [Bolumar 2008]
- Cpp-Ala-Ala-Phe-p-aminobenzoic acid (strongly inhibits); Saccharomyces cerevisiae [dEnfert 2004]
- DTT (19% inhibition at 1 mM); Debaryomyces hansenii [Bolumar 2008]
- EDTA; Saccharomyces cerevisiae, Diabrotica virgifera virgifera [Achstetter 1985, Kaiser-Alexnat 2009]
- EDTA (inhibits 50% at 1 mM and 90% at 10 mM, can be efficiently reactivated by the addition of Zn2+, Co2+ and Mn2+); Saccharomyces cerevisiae [dEnfert 2004]
- EGTA (35% inhibition at 5 mM); Debaryomyces hansenii [Bolumar 2008]
- GSSG; Saccharomyces cerevisiae [Achstetter 1985]
- Hg2+ (complete inhibition at 0.05 mM); Debaryomyces hansenii [Bolumar 2008]
- HgCl2; Saccharomyces cerevisiae [Achstetter 1985]
- HgCl2 (100% inhibition with 0.01 mM); Saccharomyces cerevisiae [dEnfert 2004]
- Mercurials; Saccharomyces cerevisiae [Achstetter 1985]
- Mg2+ (21% inhibition at 0.5 mM); Debaryomyces hansenii [Bolumar 2008]
- NH4Cl; Saccharomyces cerevisiae [Achstetter 1985]
- pepstatin (weak); Saccharomyces cerevisiae [Achstetter 1985]
- pepstatin A (15% inhibition at 1 mM); Debaryomyces hansenii [Bolumar 2008]
- PMSF (50% inhibition at 1 mM); Debaryomyces hansenii [Bolumar 2008]
- Zn2+ (73% inhibition at 0.5 mM); Debaryomyces hansenii [Bolumar 2008]

KM:
- 0.006 mM for Pz-Pro-Leu-Gly-Pro-D-Arg; Saccharomyces cerevisiae [dEnfert 2004]
- 0.029 mM for Dnp-Pro-Leu-Gly-Pro-Trp-D-Lys; Saccharomyces cerevisiae [dEnfert 2004]
- 0.035 mM for MeOSuc-Ala-Ala-Pro-Met-NHPhNO2; Saccharomyces cerevisiae [dEnfert 2004]
- 0.035 mM for Methoxysuccinyl-Ala-Ala-Pro-Met 4-nitroanilide; Saccharomyces cerevisiae [Achstetter 1985]
- 0.06 mM for benzoyl-Pro-Phe-Arg 4-nitroanilide; Saccharomyces cerevisiae [Achstetter 1985]
- 0.06 mM for Bz-Pro-Phe-Arg-NHPhNO2; Saccharomyces cerevisiae [dEnfert 2004]
- 0.085 mM for Ac-Ala-Ala-Pro-Phe-NHPhNO2; Saccharomyces cerevisiae [dEnfert 2004]
- 0.085 mM for Acetyl-Ala-Ala-Pro-Phe 4-nitroanilide; Saccharomyces cerevisiae [Achstetter 1985]
- 0.19 mM for Ac-Ala-Ala-Pro-Met-NHPhNO2; Saccharomyces cerevisiae [dEnfert 2004]
- 0.19 mM for Acetyl-Ala-Ala-Pro-Ala 4-nitroanilide; Saccharomyces cerevisiae [Achstetter 1985]

kcat:
- 1500 s-1 for benzoyl-Pro-Phe-Arg 4-nitroanilide; Saccharomyces cerevisiae [Achstetter 1985]
- 38000 s-1 for Acetyl-Ala-Ala-Pro-Phe 4-nitroanilide; Saccharomyces cerevisiae [Achstetter 1985]
- 38000 s-1 for Methoxysuccinyl-Ala-Ala-Pro-Met 4-nitroanilide; Saccharomyces cerevisiae [Achstetter 1985]
- 6000 s-1 for Acetyl-Ala-Ala-Pro-Ala 4-nitroanilide; Saccharomyces cerevisiae [Achstetter 1985]

Localisation:
- cytosol; Saccharomyces cerevisiae [dEnfert 2004]
- mitochondrion (intermembrane space); Saccharomyces cerevisiae [dEnfert 2004, Kambacheld 2005]

Source tissue:
- midgut secretion (midgut juice (pH 5.75) from third instars larvae); Diabrotica virgifera virgifera [Kaiser-Alexnat 2009]

Variants:
- deletion of Prd1, in deltayme1 cells increase of large peptides in the mitochondrial supernatant, in delta mop112 cells no effect on growth; Saccharomyces cerevisiae [Kambacheld 2005]
- prd1-6 mutants with thermolabile saccharolysin activity, prd1::URA3 mutants devoid of the cytoplasmic and mitochondrial activities; Saccharomyces cerevisiae [dEnfert 2004]

Subunits:
- monomer; Saccharomyces cerevisiae [dEnfert 2004]
- monomer (1 * 65000, SDS-PAGE); Debaryomyces hansenii [Bolumar 2008]
- monomer (1 * 83000, Saccharomyces cerevisiae, SDS-PAGE); Saccharomyces cerevisiae [Achstetter 1985]

Molecular weight:
- 65000 Da (1 * 65000, SDS-PAGE); Debaryomyces hansenii [Bolumar 2008]
- 68000 Da (gel filtration); Debaryomyces hansenii [Bolumar 2008]
- 81800 Da; Saccharomyces cerevisiae [dEnfert 2004]
- 83000 Da (1 * 83000, Saccharomyces cerevisiae, SDS-PAGE); Saccharomyces cerevisiae [Achstetter 1985]
- 86000 Da (gel filtration); Saccharomyces cerevisiae [Achstetter 1985]

pH optimum:
- 5.5 (methoxy-succinyl-Ala-Ala-Pro-Met 4-nitroanilide); Saccharomyces cerevisiae [Achstetter 1985]
- 5.8-6 (acetyl-Ala-Ala-Pro-Ala 4-nitroanilide); Saccharomyces cerevisiae [Achstetter 1985]
- 6.5-7 (benzoyl-Pro-Phe-Arg 4-nitroanilide); Saccharomyces cerevisiae [Achstetter 1985]
- 7-8; Debaryomyces hansenii [Bolumar 2008]

Temperature optimum:
- 37 °C (assay at); Debaryomyces hansenii [Bolumar 2008]
- 5.5 °C (with MeOSuc-Ala-Ala-Pro-Met-NHPhNO2); Saccharomyces cerevisiae [dEnfert 2004]
- 5.9 °C (with Ac-Ala-Ala-Pro-Met-NHPhNO2); Saccharomyces cerevisiae [dEnfert 2004]
- 7.9 °C (with Bz-Pro-Phe-Arg-NHPhNO2); Saccharomyces cerevisiae [dEnfert 2004]

Purification:
- 250fold by chromatographies; Saccharomyces cerevisiae [dEnfert 2004]
- native enzyme 2560fold by fractionation with protamine sulfate, anion exchange chromatography on a weak followed by a strong anion exchange resin, and gel filtration; Debaryomyces hansenii [Bolumar 2008]

Application:
- degradation (Prd1 together with Mop112 is involved in the complete degradation of a large number of mitochondrial proteins to amino acids and therefore broadly influences the peptide efflux from mitochondria); Saccharomyces cerevisiae [Kambacheld 2005]
- degradation (most likely major intracellular oligopeptidase responsible for the degradation of peptides resulting from nonvacuolar proteolysis); Saccharomyces cerevisiae [dEnfert 2004]

Names used:
- EC 3.4.22.22 (formerly); Saccharomyces cerevisiae [dEnfert 2004]
- PrD; Debaryomyces hansenii [Bolumar 2008]
- Prd1; Saccharomyces cerevisiae [dEnfert 2004, Kambacheld 2005]
- protease D; Debaryomyces hansenii [Bolumar 2008]
- yscD; Saccharomyces cerevisiae [dEnfert 2004]

References:
[Achstetter 1985] Achstetter, T.; Ehmann, C.; Wolf, D.H. Proteinase yscD. Purification and characterization of a new yeast peptidase (1985), J. Biol. Chem., 260, 4585-4590.
[Garcia-Alvarez 1987] Garcia-Alvarez, N.; Teichert, U.; Wolf, D.H. Proteinase yscD mutants of yeast. Isolation and characterization (1987), Eur. J. Biochem., 163, 339-346.
[dEnfert 2004] dEnfert, C.; Ibrahim-Granet, O. Saccharolysin (2004), Handbook of proteolytic enzymes (Barrett, A. J. , Rawlings, N. D. , Woessner, J. F. , eds. ) Academic Press, 1, 360-361.
[Kambacheld 2005] Kambacheld, M.; Augustin, S.; Tatsuta, T.; Mueller, S.; Langer, T. Role of the novel metallopeptidase Mop112 and saccharolysin for the complete degradation of proteins residing in different subcompartments of mitochondria (2005), J. Biol. Chem., 280, 20132-20139.
[Bolumar 2008] Bolumar, T.; Sanz, Y.; Aristoy, M.C.; Toldra, F. Purification and characterisation of proteases A and D from Debaryomyces hansenii (2008), Int. J. Food Microbiol., 124, 135-141.
[Kaiser-Alexnat 2009] Kaiser-Alexnat, R. Protease activities in the midgut of Western corn rootworm (Diabrotica virgifera virgifera LeConte) (2009), J. Invertebr. Pathol., 100, 169-174.